ANKRD33B
Organism: Homo sapiens
Identifier: A6NCL7
Protein name: Ankyrin repeat domain-containing protein 33B

Regulation collected from pathway and interaction resources:
AR (Androgen receptor) regulates transcription of ANKRD33B [HTRIdb; PMID 20610535]

Intercellular roles and location: intracellular